Pathway: glutathione biosynthesis
Organism: Pseudomonas syringae pv. syringae (strain B728a)

Class: Sulfur metabolism

Sub-pathway: glutathione from L-cysteine and L-glutamate
Step 1 of 2: Glutamate--cysteine ligase, gene gshA (Psyr_0255), UniProt Q4ZZU4, EC 6.3.2.2
  L-cysteine + L-glutamate + ATP = gamma-L-glutamyl-L-cysteine + ADP + phosphate + H(+) [RHEA:13285]
  Evidence for the pathway: by sequence model
